EC 1.17.4.1: ribonucleoside-diphosphate reductase (BRENDA) (part 8 of 10)
Reaction: 2'-deoxyribonucleoside 5'-diphosphate + thioredoxin disulfide + H2O = ribonucleoside 5'-diphosphate + thioredoxin

Protein in Tetradesmus obliquus: studied in [Lammers 1983, Harder 1987, Hofmann 1985, Feller 1976]
Reaction and mechanism in Tetradesmus obliquus: 2'-deoxyribonucleoside 5'-diphosphate + thioredoxin disulfide + H2O = ribonucleoside 5'-diphosphate + thioredoxin proposed mechanism [Lammers 1983]
Natural substrates and products in Tetradesmus obliquus: ribonucleoside diphosphate + reduced thioredoxin; comment, then products: enzyme catalyzes the first unique step in DNA synthesis 2'-deoxyribonucleoside diphosphate + oxidized thioredoxin + H2O [Lammers 1983]; ribonucleoside diphosphate + reduced thioredoxin -> 2'-deoxyribonucleoside diphosphate + oxidized thioredoxin + H2O (thioredoxin is the physiological reductant) [Hofmann 1985]
Substrates and products in Tetradesmus obliquus: ribonucleoside diphosphate + reduced thioredoxin => 2'-deoxyribonucleoside diphosphate + oxidized thioredoxin + H2O [Lammers 1983, Harder 1987, Feller 1976]; ribonucleoside diphosphate + reduced thioredoxin enzyme catalyzes the first unique step in DNA synthesis; products: 2'-deoxyribonucleoside diphosphate + oxidized thioredoxin + H2O [Lammers 1983]; ribonucleoside diphosphate + reduced thioredoxin => 2'-deoxyribonucleoside diphosphate + oxidized thioredoxin + H2O (high concentration of dithiothreitol serves as in vitro hydrogen donor, thioredoxin B of Scenedesmus obliqus and yeast thioredoxin are most effective donors) [Hofmann 1985]
Metals and ions in Tetradesmus obliquus: Iron [Lammers 1983]; Mg2+ is not required for activity in vitro [Lammers 1983]; Iron (no stimulation by iron ions) [Feller 1976]; no stimulation by Mg2+ or Fe2+/Fe3+ [Feller 1976]
Activators (+) in Tetradesmus obliquus: ATP stimulation of CDP reduction [Lammers 1983]; dCTP stimulation of UDP reduction [Lammers 1983]; dGTP stimulation of tubercidin diphosphate reduction [Lammers 1983]; dTTP stimulation of UDP reduction [Lammers 1983]; dTTP stimulation of CDP reduction [Lammers 1983]; dTTP stimulation of purine riboside diphosphate reduction [Lammers 1983]; dTTP stimulation of 2,6-diaminopurine riboside reduction [Lammers 1983]; dTTP stimulation of 2-aminopurineriboside diphosphate reduction [Lammers 1983]; dTTP stimulation of benzimidazoleriboside diphosphate reduction [Lammers 1983]; overview: stimulation of various enzymes [Lammers 1983]; stimulation by effector nucleotides [Lammers 1983, Hofmann 1985]; stimulation with various substrates [Lammers 1983, Hofmann 1985]; dithiothreitol (high concentrations serve as in vitro hydrogen donor) [Hofmann 1985]; phosphate (up to 50 mM, pH 6.7: necessary for activity, decrease of activity at higher values) [Hofmann 1985]; ATP (stimulation of CDP reduction) [Feller 1976]; Dithiols (required for reduction of CDP in vitro) [Feller 1976]
Inhibitors (-) in Tetradesmus obliquus: 1,10-phenanthroline [Lammers 1983]; aurintricarboxylate oligomeric form [Lammers 1983]; EDTA [Lammers 1983]; Fe2+ concentrations higher than 0.1-1 mM [Lammers 1983]; Hydroxyurea [Lammers 1983]; Mn2+ concentrations higher than 0.1-1 mM [Lammers 1983]; overview: naturally occuring inhibitors e.g. proteins and nucleotides [Lammers 1983]; 1,10-phenanthroline (0.2 mM, 50% inhibition) [Hofmann 1985]; aurintricarboxylate (0.005 mM, 50% inhibition; oligomeric form) [Hofmann 1985]; dATP [Hofmann 1985]; EDTA (10 mM, 50% inhibition) [Hofmann 1985]; Fe2+ (0.2 mM, 50% inhibition) [Hofmann 1985]; Hydroxyurea (1.5 mM, 50% inhibition) [Hofmann 1985]; Mg2+ (2 mM, 50% inhibition) [Hofmann 1985]; Mn2+ (0.2 mM, 50% inhibition) [Hofmann 1985]; N-Hydroxy-alpha-aminoheptanoate (5 mM, 50% inhibition) [Hofmann 1985]; N-Hydroxy-alpha-aminohexanoate (15 mM, 50% inhibition) [Hofmann 1985]; dATP (3.5 mM, 92% inhibition of activity in extracts; inhibition of CDP reduction) [Feller 1976]; dTTP (inhibition of CDP reduction) [Feller 1976]
Subunits in Tetradesmus obliquus: 2 * 90000 + x * 75000, most likely 1 75000 Da subunit, SDS-PAGE [Lammers 1983, Hofmann 1985]; catalytic subunit U2 contains a tyrosyl radical essential for activity [Harder 1987]
Molecular weight in Tetradesmus obliquus: 75000 2 * 90000 + x * 75000, most likely 1 75000 Da subunit, SDS-PAGE [Lammers 1983]; 90000 2 * 90000 + x * 75000, most likely 1 75000 Da subunit, SDS-PAGE [Lammers 1983]; 75000 Da (2 * 90000 + x * 75000, most likely 1 75000 Da subunit, SDS-PAGE) [Hofmann 1985]; 90000 Da (2 * 90000 + x * 75000, most likely 1 75000 Da subunit, SDS-PAGE) [Hofmann 1985]
pH optimum in Tetradesmus obliquus: 6.5-7 [Hofmann 1985]
Temperature optimum in Tetradesmus obliquus: 25-30 °C [Hofmann 1985]
Temperature range in Tetradesmus obliquus: 15-42 °C (15°C: approx. 27% activity, 42°C: approx. 10% activity) [Hofmann 1985]

Protein in Mesocricetus auratus: baby hamster kidney cells, enzyme induced by Herpes simplex, virus type 1, HSV-1 [Averett 1983]; studied in [Lammers 1983]
Substrates and products in Mesocricetus auratus: ADP + thioredoxin <=> 2'-dADP + thioredoxin disulfide + H2O [Averett 1983]; CDP + thioredoxin <=> 2'-dCDP + thioredoxin disulfide + H2O [Averett 1983]; GDP + thioredoxin <=> 2'-dGDP + thioredoxin disulfide + H2O [Averett 1983]; ribonucleoside diphosphate + reduced thioredoxin => 2'-deoxyribonucleoside diphosphate + oxidized thioredoxin + H2O [Averett 1983, Lammers 1983]; UDP + reduced thioredoxin -> 2'-deoxy-UDP + oxidized thioredoxin + H2O [Averett 1983]
Metals and ions in Mesocricetus auratus: Mg2+ [Lammers 1983]
Activators (+) in Mesocricetus auratus: ATP stimulation of CDP reduction [Lammers 1983]; dCTP [Lammers 1983]; dGTP [Lammers 1983]
Inhibitors (-) in Mesocricetus auratus: 3,5-diamino-1H-1,2,4-triazole (2.3 mM, 50% inhibition of CDP reduction, 2.6 mM, 50% inhibition of ADP reduction) [Averett 1983]; ADP [Averett 1983]; ATP (CDP reduction is inhibited by free ATP) [Averett 1983]; CDP [Averett 1983]; dADP (product inhibition) [Averett 1983]; dATP (2.1 mM, 50% inhibition; inhibition of CDP reduction; weak inhibition of ADP reduction) [Averett 1983]; dCDP (product inhibition) [Averett 1983]; dCTP (1.2 mM, 50% inhibition of CDP reduction, 0.89 mM, 50% inhibition of ADP reduction) [Averett 1983]; dGDP (product inhibition) [Averett 1983]; dGTP (1.2 mM, 50% inhibition of CDP reduction, 0.93 mM, 50% inhibition of ADP reduction) [Averett 1983]; dTTP (inhibition of CDP reduction) [Averett 1983]; dUDP (product inhibition) [Averett 1983]; EDTA [Averett 1983, Lammers 1983]; GDP [Averett 1983]; Hydroxyurea [Averett 1983, Lammers 1983]; Mg2+ (uncomplexed Mg2+) [Averett 1983]; each ribonucleoside diphosphate substrate is competitively inhibited by reduction of each other substrate [Averett 1983]; UDP [Averett 1983]; 3,5-diamino-1H-1,2,4-triazole trivial name guanazole [Lammers 1983]; 3-Methyl-4-nitrophenol [Lammers 1983]; additional information [Lammers 1983]
Ki in Mesocricetus auratus: 0.00058 mM for CDP (vs. GDP) [Averett 1983]; 0.0006 mM for GDP (vs. ADP) [Averett 1983]; 0.0007 mM for CDP (vs. ADP) [Averett 1983]; 0.0012 mM for GDP (vs. CDP) [Averett 1983]; 0.0018 mM for GDP (vs. UDP) [Averett 1983]; 0.0019 mM for CDP (vs. UDP) [Averett 1983]; 0.0055 mM for ADP (vs. GDP) [Averett 1983]; 0.0058 mM for UDP (vs. GDP) [Averett 1983]; 0.014 mM for ADP (vs. CDP) [Averett 1983]; 0.036 mM for ADP (vs. UDP) [Averett 1983]; 0.042 mM for UDP (vs. CDP) [Averett 1983]; 0.043 mM for UDP (vs. ADP) [Averett 1983]
KM in Mesocricetus auratus: 0.00065 mM for CDP [Averett 1983]; 0.0012 mM for GDP [Averett 1983]; 0.012 mM for ADP [Averett 1983]; 0.08 mM for UDP [Averett 1983]
Source tissue in Mesocricetus auratus: BHK-21 cell [Averett 1983]; kidney (baby hamster kidney cells) [Averett 1983]
pH optimum in Mesocricetus auratus: 8.1 [Averett 1983]

Protein in Pseudomonas aeruginosa: enzyme is a complex of the NrdA protein harboring the active site and the allosteric sites and the NrdB protein harboring a tyrosyl radical [Torrents 2006]; studied in [Logan 2011, Jonna 2015]; nrdA (Q9I4I1) (NrdA) [Johansson 2016]
Natural substrates and products in Pseudomonas aeruginosa: nucleoside 5'-diphosphate + thioredoxin -> 2'-deoxynucleoside 5'-diphosphate + thioredoxin disulfide + H2O (class I and class II RNRs) [Logan 2011]
Substrates and products in Pseudomonas aeruginosa: CDP + reduced dithiothreitol -> 2'-dCDP + oxidized dithiothreitol + H2O [Torrents 2006]; in the class I RNRs, a tyrosine radical is generated in the beta2 subunit, a di-ironoxo enzyme. In class II a tyrosine radical is generated directly on alpha or alpha2 by cleavage of adenosylcobalamin. In both cases, the radical is channeled to a cysteine in the active site of the alpha subunit to initiate catalysis [Logan 2011]; CDP + thioredoxin -> 2'-dCDP + thioredoxin disulfide + H2O [Jonna 2015]
Metals and ions in Pseudomonas aeruginosa: Iron (iron is bound tightly to the protein. Enzyme activity is the same in presence and absence of EDTA) [Torrents 2006]
Activators (+) in Pseudomonas aeruginosa: dATP (activation at low concentration with a KL1 value for specificity site binding of 0.0032 mM, inhibition at higher concentration with a KL2 value for activity site binding of 0.0173 mM) [Torrents 2006]; ATP (activation by ATP has a regulatory function) [Logan 2011]; ATP (activity of the enzyme is tightly regulated via two allosteric sites, the specificity site (s-site) and the overall activity site (a-site). The a-site resides in an N-terminal ATP cone domain that binds dATP or ATP and functions as an on/off switch, whereas the composite s-site binds ATP, dATP, dTTP, or dGTP and determines which substrate to reduce. The class I ribonucleotide reductase has a duplicated ATP cone domain. Each alpha polypeptide binds three dATP molecules, and the N-terminal ATP cone is critical for binding two of the dATPs because a truncated protein lacking this cone could only bind dATP to its s-site. ATP activates the enzyme solely by preventing dATP from binding. The dATP-induced inactive form is an alpha4 complex, which can interact with beta2 to form a non-productive alpha4beta2 complex. Other allosteric effectors induce a mixture of alpha2 and alpha4 forms, with the former being able to interact with beta2 to form active alpha2beta2 complexes) [Jonna 2015]; dATP (activity of the enzyme is tightly regulated via two allosteric sites, the specificity site (s-site) and the overall activity site (a-site). The a-site resides in an N-terminal ATP cone domain that binds dATP or ATP and functions as an on/off switch, whereas the composite s-site binds ATP, dATP, dTTP, or dGTP and determines which substrate to reduce. The class I ribonucleotide reductase has a duplicated ATP cone domain. Each alpha polypeptide binds three dATP molecules, and the N-terminal ATP cone is critical for binding two of the dATPs because a truncated protein lacking this cone could only bind dATP to its s-site. ATP activates the enzyme solely by preventing dATP from binding. The dATP-induced inactive form is an alpha4 complex, which can interact with beta2 to form a non-productive alpha4beta2 complex. Other allosteric effectors induce a mixture of alpha2 and alpha4 forms, with the former being able to interact with beta2 to form active alpha2beta2 complexes) [Jonna 2015]; dTTP (only binds to the specificity site (s-site), is able to stimulate tetramer formation) [Jonna 2015]; ATP (overall activity is stimulated by ATP and downregulated by dATP via a genetically mobile ATP cone domain mediating the formation of oligomeric complexes with varying quaternary structures) [Johansson 2016]
Activators (+) in Pseudomonas aeruginosa: dATP (overall activity is stimulated by ATP and downregulated by dATP via a genetically mobile ATP cone domain mediating the formation of oligomeric complexes with varying quaternary structures) [Johansson 2016]
Inhibitors (-) in Pseudomonas aeruginosa: dATP (activation at low concentration with a KL1 value for specificity site binding of 0.0032 mM, inhibition at higher concentration with a KL2 value for activity site binding of 0.0173 mM) [Torrents 2006]; not inhibitory: EDTA [Torrents 2006]; dATP (inhibition by dATP has a regulatory function) [Logan 2011]
Specific activity in Pseudomonas aeruginosa: 22 µmol/min/mg (pH 7.5, 25°C, anaerobic incubation and assay) [Torrents 2006]; 66 µmol/min/mg (pH 7.5, 25°C, anaerobic incubation, aerobic assay) [Torrents 2006]; 116 µmol/min/mg (pH 7.5, 25°C, aerobic incubation and assay) [Torrents 2006]
Function in Pseudomonas aeruginosa: RNRs are allosterically regulated on two levels, overall activity and substrate specificity. The substrate specificity is regulated by the binding of dNTPs to the specificity site, ATP and dATP upregulate the reduction of CDP and UDP, whereas dTTP upregulates GDP reduction and dGTP increases the rate of ADP reduction. This regulation is essential to maintain balanced dNTP pools for DNA synthesis and repair [Logan 2011]; physiological function (the enzyme catalyzes the reduction of ribonucleotides to the corresponding deoxyribonucleotides, which are used as building blocks for DNA replication and repair) [Jonna 2015]
Variants in Pseudomonas aeruginosa: truncated NrdA lacking the N-terminal ATP-cone forms an NrdA2NrdB2 complex. Mutant protein is completely resistant to high concentrations of dATP [Torrents 2006]; E106A/E126A (mutant enzyme completely loses the ability to be inhibited by dATP. Like the wild-type protein the mutant enzyme can bind approximately three dATP per polypeptide. The mutant enzyme loses the ability to tetramerize and only forms dimers regardless of allosteric effector) [Johansson 2016]; H72A/D73A/Y830A (the mutant enzyme forms inactive tetramers in the presence of any allosteric effector, the mutant enzyme partially loses its propensity to be inhibited by dATP. Like the wild-type protein the mutant enzyme can bind approximately three dATP per polypeptide) [Johansson 2016]; R119D (mutant enzyme completely loses the ability to be inhibited by dATP. Like the wild-type protein the mutant enzyme can bind approximately three dATP per polypeptide. The mutant enzyme loses the ability to tetramerize and only forms dimers regardless of allosteric effector) [Johansson 2016]
Subunits in Pseudomonas aeruginosa: enzyme is a complex of the NrdA protein harboring the active site and the allosteric sites and the NrdB protein harboring a tyrosyl radical. Wild-type enzyme consists of four NrdA and four NrdB subunits. A truncated NrdA lacking the N-terminal ATP-cone forms an NrdA2NrdB2 complex [Torrents 2006]; octamer (4 * 107000, subunit NrdA + 4 * 47000, subunit NrdB, SDS-PAGE) [Torrents 2006]; monomer or dimer (class II enzymes show a monomeric or dimeric structure) [Logan 2011]; structures of the active holoenzymes of class I-III RNRs, structure comparisons, overview [Logan 2011]; oligomer (class I enzyme show a alpha2beta2 complex structure, modeling) [Logan 2011]; dimer (beta-subunit is predominantly a dimer, whereas the alpha-subunit is in a nucleotide-dependent equilibrium between monomers, dimers, and tetramers. The alpha2beta2 complex is the major active form) [Jonna 2015]; monomer (beta-subunit is predominantly a dimer, whereas the alpha-subunit is in a nucleotide-dependent equilibrium between monomers, dimers, and tetramers. The alpha2beta2 complex is the major active form) [Jonna 2015]; tetramer (beta-subunit is predominantly a dimer, whereas the alpha-subunit is in a nucleotide-dependent equilibrium between monomers, dimers, and tetramers. The alpha2beta2 complex is the major active form) [Jonna 2015]; homotetramer (4 * 107106, calculated from sequence) [Johansson 2016]
Molecular weight in Pseudomonas aeruginosa: 47000 Da (4 * 107000, subunit NrdA + 4 * 47000, subunit NrdB, SDS-PAGE) [Torrents 2006]; 107000 Da (4 * 107000, subunit NrdA + 4 * 47000, subunit NrdB, SDS-PAGE) [Torrents 2006]; 428000 Da (tetramer, calculated from sequence) [Johansson 2016]
pH optimum in Pseudomonas aeruginosa: 7.6 (assay at) [Jonna 2015]
Temperature optimum in Pseudomonas aeruginosa: 25 °C (assay at) [Jonna 2015]
Crystal structure in Pseudomonas aeruginosa: hanging drop method [Johansson 2016]
Cloning in Pseudomonas aeruginosa: expressed in Escherichia coli BL21 (DE3) [Johansson 2016]
Names used in Pseudomonas aeruginosa: class I RNR [Logan 2011, Jonna 2015, Johansson 2016]; class I ribonucleotide reductase [Jonna 2015]

Protein in Herpes simplex virus: type 2, HSV-2 [Huszar 1983, Averett 1984]; type 1, HSV-1 [Spector 1985, Vitols 1970, Nikas 1986]; studied in [Stubbe 1990a, Huszar 1981]
Natural substrates and products in Herpes simplex virus: ribonucleoside diphosphate + reduced thioredoxin -> 2'-deoxyribonucleoside diphosphate + oxidized thioredoxin + H2O (possible role in HSV-2-induced transformation) [Huszar 1983]; ribonucleoside diphosphate + reduced thioredoxin -> 2'-deoxyribonucleoside diphosphate + oxidized thioredoxin + H2O (enzyme catalyzes the first unique step in DNA synthesis) [Huszar 1983]
Substrates and products in Herpes simplex virus: ribonucleoside diphosphate + reduced thioredoxin => 2'-deoxyribonucleoside diphosphate + oxidized thioredoxin + H2O [Huszar 1983, Spector 1985, Averett 1984, Stubbe 1990a, Vitols 1970, Nikas 1986, Huszar 1981]; ADP + thioredoxin <=> 2'-dADP + thioredoxin disulfide + H2O [Averett 1984]; CDP + thioredoxin <=> 2'-dCDP + thioredoxin disulfide + H2O [Averett 1984]
Metals and ions in Herpes simplex virus: Mg2+ is not required for activity in vitro [Huszar 1981]
Inhibitors (-) in Herpes simplex virus: enzyme does not respond to feedbck inhibition by dTTP or dATP [Huszar 1983]; 2,3-Dihydro-1H-pyrazolo[2,3-a]imidazole (noncompetitive vs. CDP) [Spector 1985]; 3,5-diamino-1H-1,2,4-triazole (noncompetitive vs. CDP; trivial name guanazole) [Spector 1985]; 4-Methyl-5-amino-1-formylisoquinoline thiosemicarbazone (inactivation, half-life: 3 min) [Spector 1985]; mechanism studied with inhibitors [Spector 1985]; Periodate-oxidized inosine (inactivation, 1 mM, half-life: 6 min) [Spector 1985]; ADP (competitive inhibition of CDP reduction) [Averett 1984]; ATP (free ATP, 0.32 mM, 50% inhibition) [Averett 1984]; CDP (competitive inhibition of ADP reduction) [Averett 1984]; Mg2+ (uncomplexed Mg2+, 3.7 mM, 50% inhibition) [Averett 1984]; YAGAVVNDL (peptide may prevent association of the two subunits by competing for the subunit binding site) [Vitols 1970]; YGAVVNDL [Vitols 1970]; ATP (3 mM, 65% inhibition) [Huszar 1981]; dATP (HSV type 2, 1 mM, 20% inhibition) [Huszar 1981]; dTTP (HSV type 2, 1 mM, 20% inhibition) [Huszar 1981]; not inhibited by dATP and dTTP [Huszar 1981]; pyridoxal 5'-phosphate (1 mM, 65% inhibition, 3 mM, 90% inhibition) [Huszar 1981]
Ki in Herpes simplex virus: 1.1 mM for 2,3-Dihydro-1H-pyrazolo[2,3-a]imidazole (derived from slope) [Spector 1985]; 1.5 mM for 2,3-Dihydro-1H-pyrazolo[2,3-a]imidazole (derived from intercept) [Spector 1985]; 14 mM for guanozole (derived from intercept) [Spector 1985]; 27 mM for guanozole (derived from slope) [Spector 1985]; 0.00042 mM for CDP (competitive inhibition of ADP reduction) [Averett 1984]; 0.011 mM for ADP (competitive inhibition of CDP reduction) [Averett 1984]
KM in Herpes simplex virus: 0.00049 mM for CDP [Averett 1984]; 0.0078 mM for ADP [Averett 1984]
Specific activity in Herpes simplex virus: 4.3 µmol/min/mg (Herpes simplex virus type 2 enzyme, CDP reduction) [Averett 1984]
Subunits in Herpes simplex virus: dimer (1 * 136000 + 1 * 38000, molecular weight for subunit 1 deduced from sequence: 124017 Da, difference may be due to phosphorylation, SDS-PAGE) [Nikas 1986]
Molecular weight in Herpes simplex virus: 38000 Da (1 * 136000 + 1 * 38000, molecular weight for subunit 1 deduced from sequence: 124017 Da, difference may be due to phosphorylation, SDS-PAGE) [Nikas 1986]; 136000 Da (1 * 136000 + 1 * 38000, molecular weight for subunit 1 deduced from sequence: 124017 Da, difference may be due to phosphorylation, SDS-PAGE) [Nikas 1986]
Thermal stability in Herpes simplex virus: 50 °C (half-life: 2.5 min) [Huszar 1981]
Storage in Herpes simplex virus: -70°C, up to 8 months, no loss of activity [Huszar 1981]; 4°C, at least 24 h, no loss of activity [Huszar 1981]
Cloning in Herpes simplex virus: Herpes simplex virus type I and II [Stubbe 1990a]
Purification in Herpes simplex virus: HSV type 2 [Averett 1984]; streptomycin sulfate, ammonium sulfate, partial purification [Huszar 1981]

Protein in Salmonella enterica subsp. enterica serovar Typhimurium: class I ribonucleotide reductase [Jordan 1994]; studied in [Logan 2011]; serovar Typhimurium, inside RAW264.7 macrophages or HeLa cells [Panosa 2010]
Natural substrates and products in Salmonella enterica subsp. enterica serovar Typhimurium: nucleoside 5'-diphosphate + thioredoxin -> 2'-deoxynucleoside 5'-diphosphate + thioredoxin disulfide + H2O (class I and class II RNRs) [Logan 2011]
Substrates and products in Salmonella enterica subsp. enterica serovar Typhimurium: CDP + reduced glutaredoxin 1 <=> dCDP + oxidized glutaredoxin 1 + H2O [Jordan 1994]; CDP + thioredoxin <=> 2'-dCDP + thioredoxin disulfide + H2O [Jordan 1994]; ribonucleoside diphosphate + reduced glutaredoxin 1 => 2'-deoxyribonucleoside diphosphate + oxidized glutaredoxin 1 + H2O [Jordan 1994]; ribonucleoside diphosphate + reduced thioredoxin => 2'-deoxyribonucleoside diphosphate + oxidized thioredoxin + H2O (dithiothreitol serves as in vitro electron donor, maximal activity with 40 mM) [Jordan 1994]; in the class I RNRs, a tyrosine radical is generated in the beta2 subunit, a di-ironoxo enzyme. In class II a tyrosine radical is generated directly on alpha or alpha2 by cleavage of adenosylcobalamin. In both cases, the radical is channeled to a cysteine in the active site of the alpha subunit to initiate catalysis [Logan 2011]
Cofactors in Salmonella enterica subsp. enterica serovar Typhimurium: thioredoxin [Logan 2011]
Metals and ions in Salmonella enterica subsp. enterica serovar Typhimurium: Iron (1.8 mol of iron per mol of R2F subunit, dinuclear iron center) [Jordan 1994]; Mg2+ (activity depends on Mg2+) [Jordan 1994]
Activators (+) in Salmonella enterica subsp. enterica serovar Typhimurium: dATP (strong stimulation of CDP reduction) [Jordan 1994]; dGTP (slight stimulation of CDP reduction) [Jordan 1994]; dTTP (slight stimulation of CDP reduction) [Jordan 1994]; ATP (activation by ATP has a regulatory function) [Logan 2011]
Inhibitors (-) in Salmonella enterica subsp. enterica serovar Typhimurium: Hydroxyurea (approx. 0.5 mM, 50% inhibition) [Jordan 1994]; dATP (inhibition by dATP has a regulatory function) [Logan 2011]
KM in Salmonella enterica subsp. enterica serovar Typhimurium: 0.003 mM for dATP (positive effector of CDP reduction) [Jordan 1994]; 0.006 mM for glutaredoxin 1 [Jordan 1994]; 0.016 mM for CDP [Jordan 1994]
Specific activity in Salmonella enterica subsp. enterica serovar Typhimurium: 0.28 µmol/min/mg (CDP reduction of subunit R1E in the presence of subunit R2F) [Jordan 1994]; 0.83 µmol/min/mg (CDP reduction of subunit R2F in the presence of subunit R1E) [Jordan 1994]
Function in Salmonella enterica subsp. enterica serovar Typhimurium: RNRs are allosterically regulated on two levels, overall activity and substrate specificity. The substrate specificity is regulated by the binding of dNTPs to the specificity site, ATP and dATP upregulate the reduction of CDP and UDP, whereas dTTP upregulates GDP reduction and dGTP increases the rate of ADP reduction. This regulation is essential to maintain balanced dNTP pools for DNA synthesis and repair [Logan 2011]; transcriptional regulation of RNR classes as well as their differential function during infection of macrophage and epithelial cells, overview [Panosa 2010]; physiological function (role of RNRs during infection of macrophages and epithelial cells, overview. Class Ia to be mainly responsible for deoxyribonucleotide production during invasion and proliferation inside macrophages and epithelial cells, while class Ib RNR is not. Class Ib RNR may contribute to deoxyribonucleotide synthesis by means of both an NrdR and a Fur-dependent derepression of nrdHIEF due to hydrogen peroxide production and DNA damage associated with the oxidative burst, thus helping to overcome the host defenses) [Panosa 2010]
Subunits in Salmonella enterica subsp. enterica serovar Typhimurium: tetramer (alpha2,beta2, 2 * 70000 + 2 * 36000, SDS-PAGE) [Jordan 1994]; monomer or dimer (class II enzymes show a monomeric or dimeric structure) [Logan 2011]; structures of the active holoenzymes of class I-III RNRs, structure comparisons, overview [Logan 2011]; oligomer (class I enzyme show a alpha2beta2 complex structure, modeling) [Logan 2011]
Molecular weight in Salmonella enterica subsp. enterica serovar Typhimurium: 36000 Da (alpha2,beta2, 2 * 70000 + 2 * 36000, SDS-PAGE) [Jordan 1994]; 70000 Da (alpha2,beta2, 2 * 70000 + 2 * 36000, SDS-PAGE) [Jordan 1994]
pH optimum in Salmonella enterica subsp. enterica serovar Typhimurium: 8 [Jordan 1994]
Crystal structure in Salmonella enterica subsp. enterica serovar Typhimurium: low-resolution crystal structure of an alpha2beta2 complex [Logan 2011]
Purification in Salmonella enterica subsp. enterica serovar Typhimurium: R1E subunit, ammonium sulfate, DEAE-Sepharose, dATP-Sepharose [Jordan 1994]; R2F subunit, ammonium sulfate, DEAE-Sepharose, Mono Q, Superdex [Jordan 1994]
Names used in Salmonella enterica subsp. enterica serovar Typhimurium: class I RNR [Logan 2011]; class II RNR [Logan 2011]; class Ib RNR [Panosa 2010]

Protein in Bacillus subtilis: studied in [Zhang 2011, Parker 2014]
Substrates and products in Bacillus subtilis: dCDP + DTT disulfide + H2O <=> CDP + DTT (in the assays for the Fe- and Mn-loaded recombinant NrdF, a 10fold excess of recombinant NrdE is used, CDP is the substrate, ATP or dATP is the effector, and DTT is the reductant) [Zhang 2011]; in the presence of rNrdE, ATP, and CDP, Mn(III)2-Y* and Fe(III)2-Y* rNrdF generate dCDP at rates of 132 and 10 nmol min/mg, respectively [Zhang 2011]; CDP + dithiothreitol -> 2'-dCDP + oxidized dithiothreitol + H2O [Parker 2014]; CDP + thioredoxin A -> 2'-dCDP + thioredoxin A disulfide + H2O [Parker 2014]; CDP + thioredoxin YosR -> 2'-dCDP + thioredoxin YosR disulfide + H2O [Parker 2014]; Bacillus subtilis ribonucleotide reductase can be assayed as a holo-enzyme by using equivalent amounts of each subunit [Parker 2014]
Metals and ions in Bacillus subtilis: Fe2+ (the isolated recombinant NrdF contains a diferric-tyrosyl radical [Fe(III)2-Y.] cofactor) [Zhang 2011]; Mg2+ (class Ib ribonucleotide reductase is a dimanganese(III)-tyrosyl radical enzyme, with Tyr115. Subunit beta, NrdF, contains the metallo-cofactor, essential for the initiation of the reduction process) [Zhang 2011]; Iron (may substitute or manganese) [Parker 2014]; Manganese (dimanganic-tyrosyl radical cofactor) [Parker 2014]
Activators (+) in Bacillus subtilis: ATP (activates) [Zhang 2011]; dATP (activates) [Zhang 2011]; ATP (ATP maximally stimulates CDP reduction at 1.5 mM) [Parker 2014]; dATP (dATP maximally stimulates CDP reduction at 8-10 microM followed by rapid inhibition at higher concentrations) [Parker 2014]
Inhibitors (-) in Bacillus subtilis: dATP (dATP maximally stimulates CDP reduction at 8-10 microM followed by rapid inhibition at higher concentrations) [Parker 2014]
Specific activity in Bacillus subtilis: 52 µmol/min/mg (iron-loaded enzyme, cosubstrate dithiothreitol, presence of 3 mM ATP, pH 7.6, 37°C) [Parker 2014]; 106 µmol/min/mg (iron-loaded enzyme, cosubstrate thioredoxin YosR, presence of 3 mM ATP, pH 7.6, 37°C) [Parker 2014]; 125 µmol/min/mg (iron-loaded enzyme, cosubstrate thioredoxin A, presence of 3 mM ATP, pH 7.6, 37°C) [Parker 2014]; 146 µmol/min/mg (manganese-loaded enzyme, cosubstrate dithiothreitol, presence of 3 mM ATP, pH 7.6, 37°C) [Parker 2014]; 997 µmol/min/mg (manganese-loaded enzyme, cosubstrate thioredoxin YosR, presence of 3 mM ATP, pH 7.6, 37°C) [Parker 2014]; 1475 µmol/min/mg (manganese-loaded enzyme, cosubstrate thioredoxin A, presence of 3 mM ATP, pH 7.6, 37°C) [Parker 2014]
Function in Bacillus subtilis: physiological function (RNRs catalyze the conversion of nucleotides UDP, ADP, GDP, and CDP to deoxynucleotides, providing the monomeric building blocks required for DNA replication and repair) [Zhang 2011]
Expression in Bacillus subtilis: up-regulated (RNR genes are induced in cells grown in Luria-Bertani medium, with levels of NrdE and NrdF elevated 35fold relative to that of the wild-type strain) [Zhang 2011]
Subunits in Bacillus subtilis: dimer (alphabeta, class Ib RNR is composed of two subunits alpha (NrdE) and beta (NrdF). Beta contains the metallo-cofactor, essential for the initiation of the reduction process) [Zhang 2011]; at physiological concentrations, alpha-subunit NrdE is a monomer and beta-subunit NrdF in complex with dimanganic-tyrosyl radical cofactor is a dimer. A 1:1 mixture of NrdE:NrdF, however, is composed of a complex mixture of structures [Parker 2014]
Molecular weight in Bacillus subtilis: 49600 Da (isolated subunit NrdF, plus major fraction of 80100 Dalton, gel filtration) [Parker 2014]; 80100 Da (isolated subunit NrdF, plus small fraction of 49600 Dalton, gel filtration) [Parker 2014]; 82700 Da (isolated subunit NrdE) [Parker 2014]
pH optimum in Bacillus subtilis: 7.6 (assay at) [Zhang 2011]
Temperature optimum in Bacillus subtilis: 37 °C (assay at) [Zhang 2011]
Cloning in Bacillus subtilis: expression of N-terminally tagged NrdE and NrdF, the RNR genes are organized within the nrdI-nrdE-nrdF-ymaB operon, recombinant expression of NrdI, NdE, NrdF, and YmaB in Escherichia coli. For overexpression, the entire operon is placed behind a Pspank(hy) promoter and integrated into the Bacillus subtilis genome at the amyE site. Removal of the tag from rNrdE and rNrdF, leaving three amino acids GSH, has little effect on activity [Zhang 2011]
Purification in Bacillus subtilis: recombinant NrdI, NdE, NrdF, and YmaB from Escherichia coli. The absorption spectra of the purified NrdENrdF complex exhibited characteristics of a Mn(III)2-Y radical center with 2 Mn/beta2 and 0.5 Y radical/beta2 [Zhang 2011]; isolation of beta-subunit NrdF using anion exchange chromatography to separate apo-/mismetalated-NrdFs from dimanganic-tyrosyl radical cofactor [Parker 2014]
Names used in Bacillus subtilis: class Ib ribonucleotide reductase [Zhang 2011]; class Ib RNR [Zhang 2011]; NrdE [Zhang 2011]; NrdF [Zhang 2011]

References:
[Huszar 1983] Huszar, D.; Bacchetti, S. Is ribonucleotide reductase the transforming function of herpes simplex virus 2? (1983), Nature, 302, 77-79.
[Averett 1983] Averett, D.R.; Lubbers, C.; Elion, G.B.; Spector, T. Ribonucleotide reductase induced by herpes simplex type 1 virus. Characterization of a distinct enzyme (1983), J. Biol. Chem., 258, 9831-9838.
[Lammers 1983] Lammers, M.; Follmann, H. The ribonucleotide reductases - a unique group of metalloenzymes essential for cell proliferation (1983), Struct. Bonding, 54, 27-91.
[Spector 1985] Spector, T.; Jones, T.E. Herpes simplex type 1 ribonucleotide reductase. Mechanism studies with inhibitors (1985), J. Biol. Chem., 260, 8694-8697.
[Harder 1987] Harder, J.; Follmann, H. Characterization of the free radical in a plant ribonucleotide reductase (1987), FEBS Lett., 222, 171-174.
[Averett 1984] Averett, D.R.; Furman, P.A.; Spector, T. Ribonucleotide reductase of herpes simplex virus type 2 resembles that of herpes simplex virus type 1 (1984), J. Virol., 52, 981-983.
[Hofmann 1985] Hofmann, R.; Feller, W.; Pries, M.; Follmann, H. Deoxyribonucleotide biosynthesis in green algae. Purification and characterization of ribonucleotide-diphosphate reductase from Scenedesmus obliquus (1985), Biochim. Biophys. Acta, 832, 98-112.
[Stubbe 1990a] Stubbe, J. Ribonucleotide reductases (1990), Adv. Enzymol. Relat. Areas Mol. Biol., 63, 349-419.
[Vitols 1970] Vitols, E.; Bauer, V.A.; Stanbrough, E.C. Ribonucleotide reductase from Saccharomyces cerevisiae (1970), Biochem. Biophys. Res. Commun., 41, 71-77.
[Nikas 1986] Nikas, I.; McLauchlan, J.; Davison, A.J.; Taylor, W.R.; Clements, J.B. Structural features of ribonucleotide reductase (1986), Proteins Struct. Funct. Genet., 1, 376-384.
[Huszar 1981] Huszar, S.; Bacchetti, S. Partial purification and characterization of the ribonucleotide reductase induced by herpes simplex virus infection of mammalian cells (1981), J. Virol., 37, 580-588.
[Feller 1976] Feller, W.; Follmann, H. Ribonucleotide reductase activity in green algae (1976), Biochem. Biophys. Res. Commun., 70, 752-758.
[Jordan 1994] Jordan, A.; Pontis, E.; Atta, M.; Krook, M.; Gibert, I.; Barbe, J.; Reichard, P. A second class I ribonucleotide reductase in Enterobacteriaceae: characterization of the Salmonella typhimurium enzyme (1994), Proc. Natl. Acad. Sci. USA, 91, 12892-12896.
[Torrents 2006] Torrents, E.; Westman, M.; Sahlin, M.; Sjoeberg, B.M. Ribonucleotide reductase modularity: Atypical duplication of the ATP-cone domain in Pseudomonas aeruginosa (2006), J. Biol. Chem., 281, 25287-25296.
[Zhang 2011] Zhang, Y.; Stubbe, J. Bacillus subtilis class Ib ribonucleotide reductase is a dimanganese(III)-tyrosyl radical enzyme (2011), Biochemistry, 50, 5615-5623.
[Logan 2011] Logan, D. Closing the circle on ribonucleotide reductases (2011), Nat. Struct. Mol. Biol., 18, 251-253.
[Panosa 2010] Panosa, A.; Roca, I.; Gibert, I. Ribonucleotide reductases of Salmonella typhimurium: transcriptional regulation and differential role in pathogenesis (2010), PLoS ONE, 5, e11328.
[Parker 2014] Parker, M.J.; Zhu, X.; Stubbe, J. Bacillus subtilis class Ib ribonucleotide reductase: high activity and dynamic subunit interactions (2014), Biochemistry, 53, 766-776.
[Jonna 2015] Jonna, V.R.; Crona, M.; Rofougaran, R.; Lundin, D.; Johansson, S.; Braennstroem, K.; Sjoeberg, B.M.; Hofer, A. Diversity in overall activity regulation of ribonucleotide reductase (2015), J. Biol. Chem., 290, 17339-17348 .
[Johansson 2016] Johansson, R.; Jonna, V.R.; Kumar, R.; Nayeri, N.; Lundin, D.; Sjoeberg, B.M.; Hofer, A.; Logan, D.T. Structural mechanism of allosteric activity regulation in a ribonucleotide reductase with double ATP cones (2016), Structure, 24, 906-917 .